# 2-amino-4-deoxychorismate synthase
KEGG ortholog K13063
Symbol: phzE
EC: 2.6.1.86

[Reactions catalysed]
2-Amino-2-deoxyisochorismate + L-Glutamate <=> Chorismate + L-Glutamine (R08956)

[Pathways]
Phenazine biosynthesis (map00405)
Metabolic pathways (map01100)
Biosynthesis of secondary metabolites (map01110)
Quorum sensing (map02024)

[Modules]
Pyocyanine biosynthesis, chorismate => pyocyanine (M00835)

[Functional classification]
Enzymes > 2. Transferases > 2.6  Transferring nitrogenous groups > 2.6.1  Transaminases > 2.6.1.86  2-amino-4-deoxychorismate synthase

[Genes in model organisms]
Pseudomonas aeruginosa PAO1: phzE2, phzE1

[Cross-references]
COG: COG0147 COG0512

[References]
Mavrodi DV et al. A seven-gene locus for synthesis of phenazine-1-carboxylic acid by Pseudomonas fluorescens 2-79. J Bacteriol 180:2541-8 (1998) PMID:9573209
McDonald M et al. Phenazine biosynthesis in Pseudomonas fluorescens: branchpoint from the primary shikimate biosynthetic pathway and role of phenazine-1,6-dicarboxylic acid. J Am Chem Soc 123:9459-60 (2001) doi:10.1021/ja011243+
